Riboflavin biosynthesis in Vibrio vulnificus (strain YJ016)

Class: Cofactor biosynthesis

Sub-pathway: 2-hydroxy-3-oxobutyl phosphate from D-ribulose 5-phosphate
Step 1 of 1: 3,4-dihydroxy-2-butanone 4-phosphate synthase, gene ribB (VVA0260), UniProt Q7MFR0, EC 4.1.99.12
  D-ribulose 5-phosphate = (2S)-2-hydroxy-3-oxobutyl phosphate + formate + H(+) [RHEA:18457]
  Cofactors: Mg(2+), Mn(2+)
  Function: Catalyzes the conversion of D-ribulose 5-phosphate to formate and 3,4-dihydroxy-2-butanone 4-phosphate.
  Evidence for the pathway: by sequence model

Sub-pathway: 5-amino-6-(D-ribitylamino)uracil from GTP
Step 1 of 4: Riboflavin biosynthesis protein VVA0006, gene VVA0006, UniProt Q7MGG3, EC 3.2.2.-, 3.5.4.25
  2,5-diamino-6-hydroxy-4-(5-phosphoribosylamino)-pyrimidine + H2O = 2,5,6-triamino-4-hydroxypyrimidine + D-ribose 5-phosphate [RHEA:23436] PMID:25431972
  5-amino-6-(5-phospho-D-ribosylamino)uracil + H2O = 5,6-diaminouracil + D-ribose 5-phosphate [RHEA:55020] PMID:25431972
  GTP + 4 H2O = 2,5-diamino-6-hydroxy-4-(5-phosphoribosylamino)-pyrimidine + formate + 2 phosphate + 3 H(+) [RHEA:23704] PMID:25431972
  Cofactors: Zn(2+)
  Function: Catalyzes the hydrolysis of the N-glycosidic bond in the first two intermediates of riboflavin biosynthesis, which are highly reactive metabolites, yielding relatively innocuous products. Thus, can divert a surplus of harmful intermediates into relatively harmless products and pre-empt the damage these intermediates would otherwise do. Has no activity against GTP, nucleoside monophosphates or ADP-ribose.
  Function: Catalyzes the conversion of GTP to 2,5-diamino-6-ribosylamino-4(3H)-pyrimidinone 5'-phosphate (DARP), formate and pyrophosphate.
  Evidence for the pathway: curator inference (PMID:25431972)

Sub-pathway: riboflavin from 2-hydroxy-3-oxobutyl phosphate and 5-amino-6-(D-ribitylamino)uracil
Step 1 of 2: 6,7-dimethyl-8-ribityllumazine synthase, gene ribH (VV0864), UniProt Q7MN53, EC 2.5.1.78
  (2S)-2-hydroxy-3-oxobutyl phosphate + 5-amino-6-(D-ribitylamino)uracil = 6,7-dimethyl-8-(1-D-ribityl)lumazine + phosphate + 2 H2O + H(+) [RHEA:26152]
  Function: Catalyzes the formation of 6,7-dimethyl-8-ribityllumazine by condensation of 5-amino-6-(D-ribitylamino)uracil with 3,4-dihydroxy-2-butanone 4-phosphate. This is the penultimate step in the biosynthesis of riboflavin.
  Evidence for the pathway: by sequence model
